MPV17: pathway-derived functional interactions
Reactome functional interaction network. Organism: Homo sapiens.

MPV17 is functionally linked, without direction, to [same complex, shared input] PEX10, PEX12, PEX13, PEX14, PEX2, PEX5.